Relations of Homo sapiens MIR6813 in Comparative Toxicogenomics Database, through Pathway Commons

MIR6813 is affected by sodium arsenite [PMID 29207610].